An illustration of the known proteins involved in glycerolipid synthesis in Apicomplexa parasites
The flexibility of Apicomplexa parasites in lipid metabolism. Serena Shunmugam, et al. PLoS Pathog. 2022 Mar;18(3):e1010313. PMC8929637, F2

PEP and DHAP generated from glycolysis occurring in the cytosol of the parasites enter the apicoplast via the apicoplast phosphate transporter (TgAPT1). They are then converted to pyruvate and G3P by a PK and GpdA, respectively. A PDHC (only present in the apicoplast []) is responsible for the formation of acetyl-CoA from pyruvate. ACC converts this to malonyl CoA. FabD/H complex leads to the attachment of an ACP and the loss of CoA resulting in ACP-malonyl. The FASII complex (comprised of FabG/B/F/I/Z) are responsible for the formation of short FA chains, mainly C14:0 and C16:0 fatty acyl (FA) ACP-chains. Esterification of FA-ACP from FASII or FA-CoAs from scavenged FAs on a G3P backbone (i.e., acylation) can occur in both the apicoplast by a plant-like acyltransferase TgATS1 [], and/or at the ER by a GPAT []. It is the first step for the de novo synthesis of all glycerolipids and results in the synthesis of LPA. LPA can be further acylated with another FA chain resulting in PA by ATS2-apicoplast or AGPAT-based ER []. LIPIN is responsible for the dephosphorylation of PA into DAG []. DAG can be further acylated into TAG by DGATs []. Elongation of FA chains can occur in the elongation pathway in the ER via ELO-A/B/C []. FASI is present in T. gondii parasite and not essential during tachyzoite stages and has not been further characterized []. ACC, acetyl-CoA carboxylase; ACP, acyl-carrier protein; DAG, diacylglycerol; DGAT, DAG acyltransferase; DHAP, dihydroxyacetone phosphate; FA, fatty acid; GpdA, glyceraldehyde-3-phosphate dehydrogenase; G3P, glycerol-3-phosphate; LPA, lysophosphatidic acid; PA, phosphatidic acid; PDHC, pyruvate dehydrogenase complex; PEP, phosphoenolpyruvate; PK, pyruvate kinase; TAG, triacylglycerol.

Text mining of the figure suggests these Homo sapiens genes: LPA, ELOA, ELOB, FAS, ELOC
